Type: protein
Organism: Homo sapiens

Curated causal relations that act on it:
1. GATA2 (Endothelial transcription factor GATA-2) up-regulates the activity of [this protein] by binding.
  Evidence (PMID 24583263; Mus musculus): Transcriptional assays with the Spi1 promoter-reporter demonstrated that Gata2 cooperates with [this protein] and augments the transcriptional activity of [this protein].The protein-protein interaction between [this protein] and Gata2 is mediated by the Ets and Gata domains. Using the embryoid body differentiation system, we demonstrate that co-expression of Gata2 augments the activity of [this protein] in promoting endothelial and hematopoietic lineage differentiation.

Regulated entity: ETV2
Identifier: O00321
Protein name: ETS translocation variant 2